Operon: ywzF to ureC operon
Species: Bacillus subtilis 168
Database: SubtiWiki

Genes in order:
1. ywzF (BSU_36669): unknown
2. ywzE (BSU_36668): unknown
3. ureA (BSU_36660): urease (gamma subunit)
4. ureB (BSU_36650): urease (beta subunit)
5. ureC (BSU_36640): urease (alpha subunit)
